MNXR203228: reaction in the MetaNetX namespace

Reaction: (S)-3-chloro-1,2-propanediol (MNXM1411806) = (S)-epichlorohydrin (MNXM31824) + H2O (WATER)
Mass and charge balanced.

The same reaction in each source database:
- Rhea 80779: (S)-epichlorohydrin + H2O = (S)-3-chloro-1,2-propanediol
